Pathway figure: Urolithin A protects against acetaminophen-induced liver injury in mice via sustained activation of Nrf2
Paper: Urolithin A protects against acetaminophen-induced liver injury in mice via sustained activation of Nrf2. Zhimin Gao, et al. Int J Biol Sci. 2022;18(5):2146-2162. PMC8935220, SF1
Automatic matches of the figure's words to Homo sapiens gene names (unchecked): KEAP1, MAF, NQO1

Caption: Schematic diagram of Nrf2/ARE signaling and mitophagy mediated by UA treatment against ALI. UA, a metabolite of ellagitannin natural products in the gastrointestinal flora, alleviated acetaminophen-induced oxidative stress and hepatic necrosis via activating Nrf2/ARE signaling pathway rather than mitophagy activation. Mechanistically, UA interacted with Nrf-2/Keap1 complex, which in turn trigger Nrf2 nuclear translocation, subsequently leading to activation of Nrf-2 target genes (HO-1, NQO1), followed by suppression of oxidative stress and JNK phosphyralation, thereby protecting against AILI.
